Organism: Vibrio campbellii (strain ATCC BAA-1116)

Sub-pathway: (R)-lactate from methylglyoxal
Step 2 of 2: Hydroxyacylglutathione hydrolase, gene gloB (VIBHAR_03213), UniProt A7MY07, EC 3.1.2.6
  an S-(2-hydroxyacyl)glutathione + H2O = a 2-hydroxy carboxylate + glutathione + H(+) [RHEA:21864]
  Cofactors: Zn(2+)
  Evidence for the pathway: by sequence model

Pathway: methylglyoxal degradation (secondary metabolite metabolism) in Vibrio campbellii (strain ATCC BAA-1116).
